Organism: Saccharolobus solfataricus (strain ATCC 35092 / DSM 1617 / JCM 11322 / P2) (Sulfolobus solfataricus)

Member: Purine nucleoside phosphorylase, gene SSO2706, UniProt P50389, EC 2.4.2.1, 2.4.2.28
  S-methyl-5'-thioadenosine + phosphate = 5-(methylsulfanyl)-alpha-D-ribose 1-phosphate + adenine [RHEA:11852] PMID:15819883, PMID:7929153
  a purine D-ribonucleoside + phosphate = a purine nucleobase + alpha-D-ribose 1-phosphate [RHEA:19805] PMID:15819883, PMID:7929153
  a purine 2'-deoxy-D-ribonucleoside + phosphate = a purine nucleobase + 2-deoxy-alpha-D-ribose 1-phosphate [RHEA:36431] PMID:15819883
  Function: Cleavage of guanosine or inosine to respective bases and sugar-1-phosphate molecules. Cleaves inosine, guanosine, and adenosine with a better efficiency than MTA.

Pathway: purine nucleoside salvage (purine metabolism) in Saccharolobus solfataricus (strain ATCC 35092 / DSM 1617 / JCM 11322 / P2) (Sulfolobus solfataricus).
